Drug: Blarcamesine (USAN)
KEGG drug D11383

Properties
  Formula: C19H23NO
  Exact mass: 281.1780
  Mol weight: 281.39

Efficacy
  Anti-amnesic, Muscarinic/sigma receptor agonist

Targets
  CHRM
  SIGMAR1

Pathways of the targets
  Neuroactive ligand-receptor interaction (hsa04080)
  Cholinergic synapse (hsa04725)

Classification
  Target-based classification of drugs > G Protein-coupled receptors > Rhodopsin family > Acetylcholine (muscarinic) > CHRM
  Target-based classification of drugs > Transporters > Other transporters > Auxiliary transport proteins (TC:8.A) > SIGMAR1

Comment
  Treatment of Rett syndrome
  Chemical structure group: DG03048

Cross-references
  CAS: 195615-83-9
  PubChem: 384585361
